Receptor: ITGA9
Organism: Homo sapiens
Protein name: Integrin alpha-9

Ligands in cell-cell communication lists:
PLG (Plasminogen): listed by CellTalkDB, Cellinker (via LIANA), ConnectomeDB2025, EMBRACE (via LIANA), HPMR (via LIANA), LIANA consensus, LRdb, NicheNet v1, NicheNet v2, OmniPath ligrecextra, Ramilowski 2015, connectomeDB2020, iTALK; secreted ligand; literature supported; stimulation; PMID 15247268
ADAM15 (Disintegrin and metalloproteinase domain-containing protein 15): listed by CellTalkDB, ConnectomeDB2025, EMBRACE (via LIANA), LIANA consensus, LRdb, NicheNet v1, NicheNet v2, OmniPath ligrecextra, Ramilowski 2015, Raredon 2019, connectomeDB2020, iTALK; plasma membrane ligand; inferred from the human pair; literature supported; stimulation; ADAM; PMID 10944520
ADAM12 (Disintegrin and metalloproteinase domain-containing protein 12): listed by CellTalkDB, ConnectomeDB2025, EMBRACE (via LIANA), LIANA consensus, LRdb, NicheNet v1, NicheNet v2, OmniPath ligrecextra, Ramilowski 2015, connectomeDB2020, iTALK; plasma membrane ligand; literature supported; stimulation; PMID 10944520
F13A1 (Coagulation factor XIII A chain): listed by CellTalkDB, Cellinker (via LIANA), ConnectomeDB2025, EMBRACE (via LIANA), LIANA consensus, LRdb, NicheNet v2, OmniPath ligrecextra, Ramilowski 2015, connectomeDB2020, iTALK; secreted ligand; literature supported; PMID 10816592
FN1 (Fibronectin): listed by CellTalkDB, Cellinker (via LIANA), ConnectomeDB2025, EMBRACE (via LIANA), LIANA consensus, LRdb, NicheNet v2, OmniPath ligrecextra, Ramilowski 2015, connectomeDB2020, iTALK; secreted ligand; literature supported; stimulation; PMID 11839764
SPP1 (Osteopontin): listed by CellTalkDB, ConnectomeDB2025, EMBRACE (via LIANA), LRdb, NicheNet v1, NicheNet v2, OmniPath ligrecextra, Qiao 2014, Ramilowski 2015, connectomeDB2020, iTALK; secreted ligand; literature supported; stimulation; PMID 10593924, 16005200, 19417209
ADAM2 (Disintegrin and metalloproteinase domain-containing protein 2): listed by CellTalkDB, Cellinker (via LIANA), ConnectomeDB2025, LIANA consensus, LRdb, NicheNet v2, OmniPath ligrecextra, Ramilowski 2015, connectomeDB2020, iTALK; plasma membrane ligand; inferred from the human pair; literature supported; PMID 21060781
VCAM1 (Vascular cell adhesion protein 1): listed by CellTalkDB, ConnectomeDB2025, EMBRACE (via LIANA), LRdb, NicheNet v1, NicheNet v2, OmniPath ligrecextra, Ramilowski 2015, connectomeDB2020, iTALK; secreted ligand; putative; predicted; PMID 10926928, 10209034
VEGFD (Vascular endothelial growth factor D): listed by CellTalkDB, Cellinker (via LIANA), ConnectomeDB2025, LIANA consensus, LRdb, NicheNet v1, NicheNet v2, OmniPath ligrecextra, Qiao 2014, connectomeDB2020; secreted ligand; inferred from the human pair; predicted; PMID 15590642
TGM2 (Protein-glutamine gamma-glutamyltransferase 2): listed by CellTalkDB, ConnectomeDB2025, EMBRACE (via LIANA), LIANA consensus, LRdb, NicheNet v2, OmniPath ligrecextra, Ramilowski 2015, iTALK; inferred from the human pair; putative; PMID 32196115, 10816592
TNC (Tenascin): listed by CellTalkDB, ConnectomeDB2025, EMBRACE (via LIANA), LRdb, NicheNet v1, NicheNet v2, OmniPath ligrecextra, Ramilowski 2015, iTALK; putative; stimulation; PMID 32196115, 29259017
VEGFA (Vascular endothelial growth factor A, long form): listed by CellTalkDB, ConnectomeDB2025, EMBRACE (via LIANA), LIANA consensus, LRdb, OmniPath ligrecextra, Qiao 2014, Ramilowski 2015, iTALK; putative; growth factor; PMID 17363377
VEGFC (Vascular endothelial growth factor C): listed by CellTalkDB, ConnectomeDB2025, EMBRACE (via LIANA), LIANA consensus, LRdb, OmniPath ligrecextra, Qiao 2014, Ramilowski 2015, iTALK; inferred from the human pair; putative; growth factor; PMID 15590642
CSF2 (Granulocyte-macrophage colony-stimulating factor): listed by CellTalkDB, LIANA consensus, LRdb, OmniPath ligrecextra, Ramilowski 2015, iTALK; putative; PMID 32196115
VWF (von Willebrand factor): listed by Cellinker (via LIANA), ConnectomeDB2025, LIANA consensus; inferred from the human pair; PMID 10816592
COL1A1 (Collagen alpha-1(I) chain): listed by NicheNet v1, NicheNet v2
COL2A1 (Collagen alpha-1(II) chain): listed by NicheNet v1, NicheNet v2
FIGF: listed by Ramilowski 2015, iTALK; literature supported; growth factor
L1CAM (Neural cell adhesion molecule L1): listed by ConnectomeDB2025, NicheNet v1; predicted; PMID 10871287
LAMA1 (Laminin subunit alpha-1): listed by NicheNet v1, NicheNet v2
LAMC3 (Laminin subunit gamma-3): listed by NicheNet v1, NicheNet v2
ITGB1 (Integrin beta-1): listed by NicheNet v1; predicted
ITGB7 (Integrin beta-7): listed by NicheNet v1; predicted
LAMA2 (Laminin subunit alpha-2): listed by NicheNet v2
LAMA4 (Laminin subunit alpha-4): listed by NicheNet v2
LAMB1 (Laminin subunit beta-1): listed by NicheNet v2
LAMC2 (Laminin subunit gamma-2): listed by NicheNet v2
PLAUR (Urokinase plasminogen activator surface receptor): listed by ConnectomeDB2025; PMID 11053440
SVEP1 (Sushi, von Willebrand factor type A, EGF and pentraxin domain-containing protein 1): listed by ConnectomeDB2025; PMID 35802072
TNN (Tenascin-N): listed by NicheNet v2
TNR (Tenascin-R): listed by NicheNet v2
TNXB (Tenascin-X): listed by NicheNet v2